A biochemical reaction

## Equation
Acyl-[acyl-carrier protein] + sn-Glycerol 3-phosphate <=> 1-Acyl-sn-glycerol 3-phosphate + Acyl-carrier protein

## Compounds
- sn-Glycerol 3-phosphate (C00093, C3H9O6P)
- Acyl-[acyl-carrier protein] (C00173, C3H4OSR2)
- Acyl-carrier protein (C00229, HSR)
- 1-Acyl-sn-glycerol 3-phosphate (C00681, C4H8O7PR)

## Substrate-product pairs
- Acyl-[acyl-carrier protein] / Acyl-carrier protein (RC00039)
- sn-Glycerol 3-phosphate / 1-Acyl-sn-glycerol 3-phosphate (RC00041)

Name of this reaction: acyl-ACP:sn-glycerol-3-phosphate 1-O-acyltransferase
KEGG reaction R09380

## Enzymes
- glycerol-3-phosphate 1-O-acyltransferase (EC 2.3.1.15)

## Orthologs
- glycerol-3-phosphate O-acyltransferase 1/2 (GPAT1_2, K00629): human 128966744, GPAT2, GPAM
- glycerol-3-phosphate O-acyltransferase (ATS1, K00630): Arabidopsis ATS1
- glycerol-3-phosphate O-acyltransferase (plsB, K00631): E. coli plsB
- glycerol-3-phosphate O-acyltransferase 3/4 (GPAT3_4, AGPAT9, K13506): human GPAT4, GPAT3; Arabidopsis GPAT9
- glycerol-3-phosphate O-acyltransferase / dihydroxyacetone phosphate acyltransferase (GAT, K13507): budding yeast SCT1, GPT2
- glycerol-3-phosphate acyltransferase (GPAT, K13508): Arabidopsis GPAT4, GPAT2, GPAT1, GPAT6, GPAT5, GPAT8, GPAT3, GPAT7

## Cross-references
- RHEA: 42303
